mt-Th (MGI:MGI:102485)
GO-CAM causal activity model. Organism: Mus musculus.

Annotated activities:
- mt-Th acts causally upstream of or within translational elongation [author statement supported by traceable reference: PMID 7332926]
- mt-Th has triplet codon-amino acid adaptor activity [sequence similarity: PMID 7332926]
Other statements:
- mt-Th (located in mitochondrion) [author statement supported by traceable reference: PMID 7332926]